Hydrogenase-1 operon protein HyaE (hyaE, b0976, UniProt P19931)

Organism: Escherichia coli K-12 MG1655
General function: signal sequence binding
Specific function: Not known. Could form, along with HyaD, a complex involved in the processing of the hydrogenase 1 structural operon.

Gene Ontology:
Function: signal sequence binding